MNXR165079: 2.1.1.M64

Reaction: S-adenosyl-L-homocysteine (MNXM1102167) + H(+) (MNXM1) + DIM2BOA-beta-D-glucoside (MNXM819479) = S-adenosyl-L-methionine (MNXM1363767) + TRIMBOA-beta-D-glucoside (MNXM819478)
Mass and charge balanced.
Compounds:
- S-adenosyl-L-homocysteine (MNXM1102167; chebi:57856), C14H20N6O5S, charge 0, SMILES NC1=NC=NC2=C1N=CN2[C@@H]1O[C@H](CSCC[C@H]([NH3+])C(=O)[O-])[C@@H](O)[C@H]1O
- H(+) (MNXM1; mnx:PROTON), H, charge 1, SMILES [H+]
- DIM2BOA-beta-D-glucoside (MNXM819479; metacycM:CPD-22324), C16H21NO11, charge 0, SMILES COC1=CC=C2C(=C1OC)OC(O[C@@H]1O[C@H](CO)[C@@H](O)[C@H](O)[C@H]1O)C(=O)N2O
- S-adenosyl-L-methionine (MNXM1363767; chebi:59789), C15H23N6O5S, charge 1, SMILES C[S+](CC[C@H]([NH3+])C(=O)[O-])C[C@H]1O[C@@H](N2C=NC3=C2N=CN=C3N)[C@H](O)[C@@H]1O
- TRIMBOA-beta-D-glucoside (MNXM819478; metacycM:CPD-22323), C15H19NO11, charge 0, SMILES COC1=C2OC(O[C@@H]3O[C@H](CO)[C@@H](O)[C@H](O)[C@H]3O)C(=O)N(O)C2=CC=C1O
EC numbers: 2.1.1.M64

The same reaction in each source database:
- MetaCyc RXN-20781 (2.1.1.M64): S-adenosyl-L-methionine + TRIMBOA-beta-D-glucoside => S-adenosyl-L-homocysteine + DIM2BOA-beta-D-glucoside + H+
